# Protein SPA2 (SPA2, UniProt P23201)

Organism: Saccharomyces cerevisiae S288C

## Function
Component of the polarisome; functions in actin cytoskeletal organization during polarized growth; acts as a scaffold for Mkk1p and Mpk1p cell wall integrity signaling components; potential Cdc28p substrate; coding sequence contains length polymorphisms in different strains; SPA2 has a paralog, SPH1, that arose from the whole genome duplication. - Yeast Genome

## Regulation
Protein SPA2 activates (+) MAP kinase kinase MKK1/SSP32
Protein SPA2 activates (+) MAP kinase kinase MKK2/SSP33
Protein SPA2 activates (+) Mitogen-activated protein kinase SLT2/MPK1